Ortholog: Straboviridae putative endonuclease
KEGG ortholog K27660
